A drug group

## Class
- Antiviral
- DG03198  Anti-HCV agent

The drug group described above: HCV NS5B polymerase inhibitor
KEGG drug group DG02000

## Members
- D00423  Ribavirin (JP18/USP/INN)  <JP/US>
- D10366  Sofosbuvir (JAN/USAN/INN)  <US>
- Dasabuvir
- D10553  Dasabuvir (USAN/INN)
- D10581  Dasabuvir sodium hydrate
- Beclabuvir
- D10610  Beclabuvir (USAN/INN)
- D10611  Beclabuvir hydrochloride (JAN/USAN)
- Deleobuvir
- D10554  Deleobuvir (USAN/INN)
- D10622  Deleobuvir sodium (JAN/USAN)
- Bemnifosbuvir
- D12255  Bemnifosbuvir (USAN)
- D12260  Bemnifosbuvir sulfate (USAN)
- D08951  Nesbuvir (USAN)
- D09616  Filibuvir (USAN/INN)
- D09971  Tegobuvir (USAN/INN)
- D10165  Setrobuvir (USAN)
- D10425  Lomibuvir (USAN/INN)
- D10996  Uprifosbuvir (USAN/INN)
- D10477  Mericitabine (USAN/INN)
